ELOC: pathway-derived functional interactions
Reactome functional interaction network. Organism: Homo sapiens.

- ELOC acts on [catalysis] STAT2.
- ELOC acts on and is acted on by [catalysis, same complex, shared input] CCDC22, COMMD1, CUL2, ELOB, RBX1, VHL.
- ELOC is acted on by [catalysis, inhibition, same complex, shared input] EPAS1, HIF1A, HIF3A.
- ELOC is acted on by [catalysis] ADRM1, COPS2, COPS3, COPS4, COPS5, COPS6, COPS7A, COPS7B, COPS8, GPS1, PSMA1, PSMA2, PSMA3, PSMA4, PSMA5, PSMA6, PSMA7, PSMB1, PSMB2, PSMB3, PSMB4, PSMB5, PSMB6, PSMB7, PSMC1, PSMC2, PSMC3, PSMC4, PSMC5, PSMC6, PSMD1, PSMD11, PSMD12, PSMD13, PSMD14, PSMD2, PSMD3, PSMD6, PSMD7, PSMD8, SEM1.
- ELOC is acted on by [expression control] SIX5.
- ELOC is functionally linked, without direction, to [catalysis, inhibition, same complex, shared input] RPS27A, UBA52, UBB, UBC.
- ELOC is functionally linked, without direction, to [catalysis, inhibition, shared input] UBE2D1, UBE2D2, UBE2D3.
- ELOC is functionally linked, without direction, to [same complex, same reaction, shared input] UBXN7.
- ELOC is functionally linked, without direction, to [same complex, shared input] AFF4, APOBEC3G, CAND1, CCNH, CCNK, CCNT1, CCNT2, CDC73, CDK12, CDK7, CDK9, CSF3, CSF3R, CTDP1, CTR9, CUL5, DCUN1D1, EAF1, EAF2, ELL, ELOA, ELOA2, ERCC2, ERCC3, GTF2F1, GTF2F2, GTF2H1, GTF2H2, GTF2H3, GTF2H4, GTF2H5, HCK, IWS1, JAK1, JAK2, LEO1, LYN, MLLT1, MLLT3, MNAT1, NEDD8, NELFA, NELFB, NELFCD, NELFE, PAF1, POLR2A, POLR2B, POLR2C, POLR2D, POLR2E, POLR2F, POLR2G, POLR2H, POLR2I, POLR2J, POLR2K, POLR2L, RNF7, ROBO3, RTF1, SKIC8, SOCS1, SOCS3, SSRP1, SUPT16H, SUPT4H1, SUPT5H, SUPT6H, SYK, TCEA1, TYK2, UBE2F, UBE2M.
- ELOC is functionally linked, without direction, to [same complex] ANKRD9, ASB1, ASB10, ASB11, ASB12, ASB13, ASB14, ASB15, ASB16, ASB17, ASB18, ASB2, ASB3, ASB4, ASB5, ASB6, ASB7, ASB8, ASB9, CISH, EGLN1, EGLN3, FEM1A, FEM1B, FEM1C, LIMD1, LRR1, LRRC41, NEURL2, RACK1, SOCS2, SOCS5, SOCS6, SPSB1, SPSB2, SPSB3, SPSB4, TULP4, WSB1, WSB2, ZSWIM8.
- ELOC is functionally linked, without direction, to [shared input] HSP90AA1.
- ELOC is inhibited by (-) [inhibition] MUL1.